# lipid A phosphoethanolamine transferase
EC 2.7.8.43
Class: Transferases > Transferring phosphorus-containing groups > Transferases for other substituted phosphate groups
Systematic name: diacylphosphatidylethanolamine:lipid-A ethanolaminephosphotransferase
Also called: lipid A PEA transferase; LptA

[Reaction]
- (1) diacylphosphatidylethanolamine + lipid A = diacylglycerol + lipid A 1-(2-aminoethyl diphosphate)
- (2) diacylphosphatidylethanolamine + lipid A = diacylglycerol + lipid A 4'-(2-aminoethyl diphosphate)
- (3) diacylphosphatidylethanolamine + lipid A 1-(2-aminoethyl diphosphate) = diacylglycerol + lipid A 1,4'-bis(2-aminoethyl diphosphate)

[Reactions in KEGG]
- Phosphatidylethanolamine + KDO2-lipid A <=> Diacylglycerol + KDO2-lipid A 1-(2-aminoethyl diphosphate) (R11555)
- Phosphatidylethanolamine + KDO2-lipid A <=> Diacylglycerol + KDO2-lipid A 4'-(2-aminoethyl diphosphate) (R11556)
- Phosphatidylethanolamine + KDO2-lipid A 1-(2-aminoethyl diphosphate) <=> Diacylglycerol + KDO2-lipid A 1,4'-bis(2-aminoethyl diphosphate) (R11557)
- Phosphatidylethanolamine + 1-Dephospho-KDO2-lipid A <=> Diacylglycerol + 1-PEtN-KDO2-lipid A (R12202)

[Substrates]
- diacylphosphatidylethanolamine; lipid A; lipid A 1-(2-aminoethyl diphosphate)

[Products]
- diacylglycerol; lipid A 1-(2-aminoethyl diphosphate); lipid A 4'-(2-aminoethyl diphosphate); lipid A 1,4'-bis(2-aminoethyl diphosphate)

[Pathways]
- Lipopolysaccharide biosynthesis (map00540)
- Metabolic pathways (map01100)

[Comment]
- The enzyme adds one or two ethanolamine phosphate groups to lipid A giving a diphosphate, sometimes in combination with EC 2.4.2.43 (lipid IVA 4-amino-4-deoxy-L-arabinosyltransferase) giving products with 4-amino-4-deoxy-beta-L-arabinose groups at the phosphates of lipid A instead of diphosphoethanolamine groups. It will also act on lipid IVA and Kdo2-lipid A.

[Orthologs]
- lipid A ethanolaminephosphotransferase (eptA, pmrC, K03760): E. coli eptA

[History]
- EC 2.7.8.43 created 2015 as EC 2.7.4.30, transferred 2016 to EC 2.7.8.43

[References]
- Tran AX et al. Periplasmic cleavage and modification of the 1-phosphate group of Helicobacter pylori lipid A. J Biol Chem 279:55780-91 (2004) PMID:15489235
- Herrera CM et al. Activation of PmrA inhibits LpxT-dependent phosphorylation of lipid A promoting resistance to antimicrobial peptides. Mol Microbiol 76:1444-60 (2010) PMID:20384697
- Cullen TW and Trent MS. A link between the assembly of flagella and lipooligosaccharide of the Gram-negative bacterium Campylobacter jejuni. Proc Natl Acad Sci U S A 107:5160-5 (2010) PMID:20194750
- Anandan A et al. Cloning, expression, purification and crystallization of an endotoxin-biosynthesis enzyme from Neisseria meningitidis. Acta Crystallogr Sect F Struct Biol Cryst Commun 68:1494-7 (2012) PMID:23192031
- Wanty C et al. The structure of the neisserial lipooligosaccharide phosphoethanolamine transferase A (LptA) required for resistance to polymyxin. J Mol Biol 425:3389-402 (2013) PMID:23810904
